EC 1.14.15.11: pentalenic acid synthase

Reaction catalysed:
- 1-deoxypentalenate + reduced 2[4Fe-4S]-[ferredoxin] + O2 + 2 H(+) = pentalenate + oxidized 2[4Fe-4S]-[ferredoxin] + H2O
Other names: CYP105D7
Comments:
- Isolated from the bacterium Streptomyces avermitilis.
- The product, pentalenate, is a co-metabolite from pentalenolactone biosynthesis.
Class: Oxidoreductases (EC 1.-.-.-) > Acting on paired donors, with incorporation or reduction of molecular oxygen. The oxygen incorporated need not be derived from O2 (EC 1.14.-.-) > With reduced iron-sulfur protein as one donor, and incorporation of one atom of oxygen (EC 1.14.15.-)
Rhea reactions: 1-deoxypentalenate + reduced 2[4Fe-4S]-[ferredoxin] + O2 + 2 H(+) = pentalenate + oxidized 2[4Fe-4S]-[ferredoxin] + H2O (RHEA:34499)
Cofactors recorded on its proteins: heme (1)
Pathways recorded on its proteins:
- Antibiotic biosynthesis; neopentalenolactone biosynthesis (1)

Swiss-Prot proteins (1 in 1 organisms):
- Streptomyces avermitilis (strain ATCC 31267 / DSM 46492 / JCM 5070 / NBRC 14893 / NCIMB 12804 / NRRL 8165 / MA-4680): cyp28 (Q825I8)
